Oxidative stress response; Small molecular reactions in Methanothermobacter marburgensis str. Marburg
Subsystem of Casini2022 - Methanothermobacter marburgensis Marburg (BioModels MODEL2211290003), a genome-scale metabolic model of Methanothermobacter marburgensis str. Marburg. It holds 1 reaction and 1 gene.

1. Sod: Superoxide dismutase (SPODM), EC 1.15.1.1
   2 Intracellular proton, H+_c + 2 Superoxide, O2- -> Hydrogen peroxide, Oxydol + Oxygen  (cytosol)
   Genes: ISG34_03040
   KEGG R00275